Ingenuity pathway analysis of drug pharmacodynamic targets, associated immunophenotype markers and topo II
Association of immunophenotype with expression of topoisomerase II α and β in adult acute myeloid leukemia. Andrew P. Michelson, et al. Sci Rep. 2020;10:5486. PMC7099013, F2

Ingenuity pathway analysis of drug pharmacodynamic targets, associated immunophenotype markers and topo II. The (—) and (---) lines in network represent direct and in indirect interaction, respectively. Gene ID is identified in the network symbols and symbol key describes biological relevance. Gray fill color in symbols identifies focus genes from the dataset.

Text mining of the figure suggests these Homo sapiens genes: HLA-DRB1, GPR34, CLEC11A, BCAR3, STAB2
